RHEA:39623: 3-oxo-(16Z,19Z,22Z,25Z,28Z,31Z)-tetratriacontahexaenoyl-CoA + NADPH + H(+) = (3R)-hydroxy-(16Z,19Z,22Z,25Z,28Z,31Z)-tetratriacontahexaenoyl-CoA + NADP(+)

Left side:
- 3-oxo-(16Z,19Z,22Z,25Z,28Z,31Z)-tetratriacontahexaenoyl-CoA [(16Z,19Z,22Z,25Z,28Z,31Z)-3-oxotetratriacontahexaenoyl-CoA(4−)]: CHEBI:74318; formula C55H84N7O18P3S, charge -4; SMILES CC/C=C\C/C=C\C/C=C\C/C=C\C/C=C\C/C=C\CCCCCCCCCCCCC(=O)CC(=O)SCCNC(=O)CCNC(=O)[C@H](O)C(C)(C)COP(=O)([O-])OP(=O)([O-])OC[C@H]1O[C@@H](n2cnc3c(N)ncnc32)[C@H](O)[C@@H]1OP(=O)([O-])[O-]
- NADPH [NADPH(4−)]: CHEBI:57783; formula C21H26N7O17P3, charge -4; SMILES NC(=O)C1=CN([C@@H]2O[C@H](COP(=O)([O-])OP(=O)([O-])OC[C@H]3O[C@@H](n4cnc5c(N)ncnc54)[C@H](OP(=O)([O-])[O-])[C@@H]3O)[C@@H](O)[C@H]2O)C=CC1
- H(+) [hydron]: CHEBI:15378; formula H, charge 1; SMILES [H+]
Right side:
- (3R)-hydroxy-(16Z,19Z,22Z,25Z,28Z,31Z)-tetratriacontahexaenoyl-CoA [(3R,16Z,19Z,22Z,25Z,28Z,31Z)-3-hydroxytetratriacontahexaenoyl-CoA(4−)]: CHEBI:76505; formula C55H86N7O18P3S, charge -4; SMILES CC/C=C\C/C=C\C/C=C\C/C=C\C/C=C\C/C=C\CCCCCCCCCCCC[C@@H](O)CC(=O)SCCNC(=O)CCNC(=O)[C@H](O)C(C)(C)COP(=O)([O-])OP(=O)([O-])OC[C@H]1O[C@@H](n2cnc3c(N)ncnc32)[C@H](O)[C@@H]1OP(=O)([O-])[O-]
- NADP(+) [NADP(3−)]: CHEBI:58349; formula C21H25N7O17P3, charge -3; SMILES NC(=O)c1ccc[n+]([C@@H]2O[C@H](COP(=O)([O-])OP(=O)([O-])OC[C@H]3O[C@@H](n4cnc5c(N)ncnc54)[C@H](OP(=O)([O-])[O-])[C@@H]3O)[C@@H](O)[C@H]2O)c1
Reaction SMILES (left to right): CC/C=C\C/C=C\C/C=C\C/C=C\C/C=C\C/C=C\CCCCCCCCCCCCC(=O)CC(=O)SCCNC(=O)CCNC(=O)[C@H](O)C(C)(C)COP(=O)([O-])OP(=O)([O-])OC[C@H]1O[C@@H](N2C=NC3=C2N=CN=C3N)[C@H](O)[C@@H]1OP(=O)([O-])[O-].NC(=O)C1=CN([C@@H]2O[C@H](COP(=O)([O-])OP(=O)([O-])OC[C@H]3O[C@@H](N4C=NC5=C4N=CN=C5N)[C@H](OP(=O)([O-])[O-])[C@@H]3O)[C@@H](O)[C@H]2O)C=CC1.[H+]>>CC/C=C\C/C=C\C/C=C\C/C=C\C/C=C\C/C=C\CCCCCCCCCCCC[C@@H](O)CC(=O)SCCNC(=O)CCNC(=O)[C@H](O)C(C)(C)COP(=O)([O-])OP(=O)([O-])OC[C@H]1O[C@@H](N2C=NC3=C2N=CN=C3N)[C@H](O)[C@@H]1OP(=O)([O-])[O-].NC(=O)C1=CC=C[N+]([C@@H]2O[C@H](COP(=O)([O-])OP(=O)([O-])OC[C@H]3O[C@@H](N4C=NC5=C4N=CN=C5N)[C@H](OP(=O)([O-])[O-])[C@@H]3O)[C@@H](O)[C@H]2O)=C1
Status: approved, chemically balanced.
Gene Ontology function: GO:0018454 acetoacetyl-CoA reductase activity
Specific form of: a very-long-chain (3R)-3-hydroxyacyl-CoA + NADP(+) = a very-long-chain 3-oxoacyl-CoA + NADPH + H(+) (RHEA:48680)

Literature: PMID:12482854
